L-leucine degradation III (MetaCyc pathway)

3 reactions in ModelSEED biochemistry, ordered through shared intermediates.

1. 2-Oxoglutarate + L-Leucine <=> L-Glutamate + 4MOP
  L-Leucine:2-oxoglutarate aminotransferase, rxn00806; EC 2.6.1.42, 2.6.1.6, 2.6.1.67; dG'0 -0.4 +/- 0.1 kcal/mol (openTECR)
2. H+ + 4MOP => CO2 + 3-Methylbutanal
  RXN-7692.c, rxn13209; EC 4.1.1.1; dG'0 -4.1 +/- 1.0 kcal/mol (Group contribution)
3. NAD + Isoamyl alcohol <=> NADH + H+ + 3-Methylbutanal
  3-Methylbutanol:NAD(P) oxidoreductase, rxn03955; EC 1.1.1.1, 1.1.1.265; dG'0 6.9 +/- 0.3 kcal/mol (eQuilibrator)

Classes: L-leucine Degradation; Proteinogenic Amino Acid Degradation; Amino Acid Degradation; Degradation/Utilization/Assimilation